1-(9Z-octadecenoyl)-sn-glycero-3-phosphocholine + H2O = 1-(9Z-octadecenoyl)-sn-glycerol + phosphocholine + H(+)
Rhea reaction RHEA:41091

Left side:
- 1-(9Z-octadecenoyl)-sn-glycero-3-phosphocholine [1-O-oleoyl-sn-glycero-3-phosphocholine]: CHEBI:28610; formula C26H52NO7P, charge 0; SMILES CCCCCCCC/C=C\CCCCCCCC(=O)OC[C@@H](O)COP(=O)([O-])OCC[N+](C)(C)C
- H2O [water]: CHEBI:15377; formula H2O, charge 0; SMILES O
Right side:
- 1-(9Z-octadecenoyl)-sn-glycerol [1-oleoyl-sn-glycerol]: CHEBI:75757; formula C21H40O4, charge 0; SMILES CCCCCCCC/C=C\CCCCCCCC(=O)OC[C@@H](O)CO
- phosphocholine [choline phosphate(1−)]: CHEBI:295975; formula C5H13NO4P, charge -1; SMILES C[N+](C)(C)CCOP(=O)([O-])[O-]
- H(+) [hydron]: CHEBI:15378; formula H, charge 1; SMILES [H+]
Reaction SMILES (left to right): CCCCCCCC/C=C\CCCCCCCC(=O)OC[C@@H](O)COP(=O)([O-])OCC[N+](C)(C)C.[H]O[H]>>CCCCCCCC/C=C\CCCCCCCC(=O)OC[C@@H](O)CO.C[N+](C)(C)CCOP(=O)([O-])[O-].[H+]
Status: approved, chemically balanced.
Specific form of: a 1-acyl-sn-glycero-3-phosphocholine + H2O = a 1-acyl-sn-glycerol + phosphocholine + H(+) (RHEA:44720)

Enzymes curated in Swiss-Prot (16 proteins, 11 organisms):
- Mus musculus (Mouse): Enpp6, Glycerophosphocholine cholinephosphodiesterase ENPP6 (Q8BGN3; physiological direction left-to-right; experimental; PMID:15788404); Abhd12, Lysophosphatidylserine lipase ABHD12 (Q99LR1; physiological direction left-to-right; experimental; PMID:23297193)
- Bos taurus (Bovine): ENPP6, Glycerophosphocholine choline phosphodiesterase ENPP6 (F1N5C8; physiological direction left-to-right; by similarity); ABHD12, Lysophosphatidylserine lipase ABHD12 (Q08DW9; by similarity)
- Danio rerio (Zebrafish) (Brachydanio rerio): abhd12, Lysophosphatidylserine lipase ABHD12 (Q08C93; by similarity); enpp6, Glycerophosphocholine cholinephosphodiesterase ENPP6 (Q5BKW7; physiological direction left-to-right; by similarity)
- Gallus gallus (Chicken): ABHD12, Lysophosphatidylserine lipase ABHD12 (Q5ZIN0; by similarity)
- Homo sapiens (Human): ENPP6, Glycerophosphocholine cholinephosphodiesterase ENPP6 (Q6UWR7; physiological direction left-to-right; by similarity); ABHD12, Lysophosphatidylserine lipase ABHD12 (Q8N2K0; by similarity)
- Macaca fascicularis (Crab-eating macaque) (Cynomolgus monkey): ABHD12, Lysophosphatidylserine lipase ABHD12 (Q4R766; by similarity)
- Pongo abelii (Sumatran orangutan) (Pongo pygmaeus abelii): ENPP6, Glycerophosphocholine cholinephosphodiesterase ENPP6 (Q5RB45; physiological direction left-to-right; by similarity)
- Rattus norvegicus (Rat): Enpp6, Glycerophosphocholine cholinephosphodiesterase ENPP6 (B0BND0; physiological direction left-to-right; by similarity); Abhd12, Lysophosphatidylserine lipase ABHD12 (Q6AYT7; by similarity)
- Sus scrofa (Pig): ENPP6, Glycerophosphocholine cholinephosphodiesterase ENPP6 (Q58D68; physiological direction left-to-right; by similarity)
- Xenopus laevis (African clawed frog): enpp6, Glycerophosphocholine cholinephosphodiesterase ENPP6 (Q6DDP3; physiological direction left-to-right; by similarity)
- Xenopus tropicalis (Western clawed frog) (Silurana tropicalis): abhd12, Lysophosphatidylserine lipase ABHD12 (B4F753; by similarity)

Literature: PMID:15788404, PMID:23297193
